MNXR143682: reaction in the MetaNetX namespace

Reaction: brassinolide = 26-Hydroxybrassinolide
Not balanced or not checked.
EC numbers: 1.14.-.-

The same reaction in each source database:
- KEGG R09762: Brassinolide <=> 26-Hydroxybrassinolide
